D-aspartate oxidase (gene DDO, UniProt P31228, BMDBP00618)

Organism: Bos taurus
Type: enzyme
EC: 1.4.3.1
General function: Amino acid transport and metabolism

Associated metabolites
Adenine; Oxalacetic acid; FAD; 7-Methyladenine